MNXR192929: reaction in the MetaNetX namespace

Reaction: hydrogen ethanimidoylphosphonate (MNXM1132207) + H(+) (MNXM1) + H2O (WATER) = hydrogen acetylphosphonate (MNXM1132208) + NH4(+) (MNXM729302)
Mass and charge balanced.
Compounds:
- hydrogen ethanimidoylphosphonate (MNXM1132207; metacycM:CPD-22775), C2H5NO3P, charge -1, SMILES CC(=N)P(=O)([O-])O
- H(+) (MNXM1; mnx:PROTON), H, charge 1, SMILES [H+]
- H2O (WATER; mnx:WATER), H2O, charge 0, SMILES [H]O[H]
- hydrogen acetylphosphonate (MNXM1132208; metacycM:CPD-22776), C2H4O4P, charge -1, SMILES CC(=O)P(=O)([O-])O
- NH4(+) (MNXM729302; chebi:28938), H4N, charge 1, SMILES [H][N+]([H])([H])[H]

The same reaction in each source database:
- MetaCyc RXN-21174: hydrogen ethanimidoylphosphonate + H2O + H+ => hydrogen acetylphosphonate + ammonium
